Pathway figure: Wnt5A regulates ABCB1 expression in multidrug-resistant cancer cells through activation of the non-canonical PKA/Beta-catenin pathway
Paper: Wnt5A regulates ABCB1 expression in multidrug-resistant cancer cells through activation of the non-canonical PKA/β-catenin pathway. Tsai-Hsien Hung, et al. Oncotarget. 2014 Dec;5(23):12273-12290. PMC4322984, Figure 9
Automatic matches of the figure's words to Homo sapiens gene names (unchecked): WNT5A, CTNNB1, ABCB1

Caption: In the model, hypomethylation of Wnt5A probably leads to upregulated expression of Wnt5A in MCF7/ADR2 and MES-SA/Dx5 cells. Subsequently, Wnt5A activates PKA and PKA phosphorylates and inactivates GSK3β leading to activation of β-catenin and β-catenin-targeted genes including ABCB1, cyclin D1 and c-Myc. The upregulation of cyclin D1 and c-Myc led to increase cell proliferation and anti-apoptosis in MCF7/ADR2 and MES-SA/Dx5 cells under chemotherapy treatment. The proposed model, based on experimental evidences presented here, suggests that Wnt5A-mediated activation of downstream signal transducers is an important mechanism in the development of drug resistance in MCF7/ADR2 and MES-SA/Dx5 cells.
